The Hh signalling pathway, based on what is known in flies
From fruitflies to mammals: mechanisms of signalling via the Sonic hedgehog pathway in lung development. Minke van Tuyl, et al. Respir Res. 2000;1(1):30-35. PMC59539, F1

The Hh signalling pathway, based on what is known in flies. In the absence of Hh, Ptc inhibits signalling from Smo. Full-length Ci is cleaved after forming a microtubule complex with several segment polarity genes (fused, costal-2 and suppressor of fused) and the 75 kDa Ci product act as a transcriptional repressor protein. On the binding of Hh to Ptc, the inhibitory effect on Smo is released, leading to the dissociation of the microtubule complex. Ci cleavage is prevented and Ci activates the transcription of target genes.

Automatic matches of the figure's words to Homo sapiens gene names (unchecked): SMO, SUFU, C2
